Molecular mechanisms linking geranylgeranyl diphosphate synthase to cell survival and proliferation
Molecular mechanisms linking geranylgeranyl diphosphate synthase to cell survival and proliferation. Sherry S. Agabiti, et al. Mol Membr Biol. ;33(1-2):1-11. PMC5532733, F1

The first and rate-limiting step of human isoprenoid synthesis is the conversion of HMG-CoA to mevalonate by HMG-CoA reductase (HMGCR). This enzyme is the molecular target of the statin drugs. Several steps downstream, farnesyl diphosphate synthase (FDPS) catalyzes the production of farnesyl diphosphate (FPP) from dimethylallyl diphosphate DMAPP and two equivalents of isopentenyl diphosphate (IPP). This enzyme is the molecular target of the nitrogenous bisphosphonates. Farnesyl diphosphate is a key branch point of isoprenoid metabolism, giving rise to squalene in a reaction catalyzed by squalene synthase (SQS) and geranylgeranyl diphosphate (GGPP) in the GGDPS reaction.

Automatic matches of the figure's words to Homo sapiens gene names (unchecked): HMGCR, PTPN5, FDPS
